# Hypoxanthine-guanine phosphoribosyltransferase (HPT1, YDR399W, UniProt Q04178); also called HGPRT, HGPRTase, Bypass of repression by adenine protein 6

Organism: Saccharomyces cerevisiae S288C
EC: 2.4.2.8
Location: Cytoplasm. Nucleus
General function: Involved in nucleoside metabolic process
Specific function: IMP + diphosphate = hypoxanthine + 5-phospho- alpha-D-ribose 1-diphosphate

## Pathways
Purine metabolism (ec00230)

## Reactions
Phosphoribosyl pyrophosphate + Guanine => Pyrophosphate + Guanosine monophosphate
Hypoxanthine + Phosphoribosyl pyrophosphate => Pyrophosphate + Inosinic acid

## Metabolites
Pyrophosphate; Guanosine monophosphate; Inosinic acid; Phosphoribosyl pyrophosphate; Hypoxanthine; Guanine

## Gene Ontology
Process: metabolic process; nitrogen compound metabolic process; cellular nitrogen compound metabolic process; nucleobase, nucleoside, nucleotide and nucleic acid metabolic process; nucleobase, nucleoside and nucleotide metabolic process; nucleoside metabolic process

## References
PMID 9169867, PMID 371963, PMID 6170313, PMID 7035445, PMID 6392474, PMID 9335580, PMID 11035032, PMID 14562095, PMID 14562106